Organism: Escherichia coli K-12 MG1655
General function: translational elongation
Specific function: Involved in peptide bond synthesis. Alleviates ribosome stalling that occurs when 3 or more consecutive Pro residues or the sequence PPG is present in a protein, possibly by augmenting the peptidyl transferase activity of the ribosome. Beta-lysylation at Lys-34 is required for alleviation. The Pro codons and their context do not affect activity; only consecutive Pro residues (not another amino acid) are affected by EF-P. Has stimulatory effects on peptide bond formation between ribosome-bound initiator tRNA(fMet) and puromycin, and N-acetyl-Phe tRNA(Phe)-primed poly(U)-directed poly(Phe) synthesis.

Gene Ontology:
Function: cytoplasm; cytosol; peptide biosynthetic process; ribosome binding; translation elongation factor activity; translational elongation

Protein: Elongation factor P (efp, b4147, UniProt P0A6N4)